Activation, Pregnane-X receptor, NR1I2 leads to increased plasma low-density lipoprotein (LDL) cholesterol via increased cholesterol synthesis
Adverse outcome pathway 545, AOP-Wiki. Short name: Activation, Pregnane-X receptor leads to increased plasma LDL cholesterol via synthesis

Abstract:
Pregnane X receptor (PXR) is a nuclear receptor that, once activated, binds to Retinoid X receptor (RXR), resulting in regulation of target genes, with an important role in maintenance of lipid homeostasis by affecting rates of glucose synthesis, cholesterol synthesis, lipid synthesis, and lipid uptake (Lv et al. 2022). Increased Pregnane X Receptor (PXR) activation results in decreased insulin-induced gene 1 (INSIG1) protein activity, suggested through destabilization of the INSIG1 protein (Karpale et al. 2021; Itkonen et al. 2023), resulting in increased lipid synthesis.
Insulin-induced gene 1 (INSIG1) is a transmembrane protein in the endoplasmic reticulum membrane (Ouyang et al. 2020). INSIG1 has an important role in lipid synthesis regulation. At low cholesterol levels, INSIG1 has lower binding affinity for SREBP cleavage-activating protein (SCAP), allowing free SCAP to bind to Coat Protein Complex II (COPII; Ouyang et al. 2020). The SCAP-COPII complex enables Sterol Regulatory Element Binding Proteins (SREBPs) to move through the endoplasmic reticulum to the Golgi, where membrane-bound transcription factor site-1-protease (S1P) and site-2-protease (S2P) enable proteolytic processing that allows SREBPs to enter the nucleus (Yabe et al. 2002; Yang et al. 2002). In the nucleus, SREBP2 increases gene expression for enzymes involved in cholesterol synthesis (Ouyang et al. 2020; Itkonen et al., 2023). At high cholesterol levels, INSIG1 binds to SCAP, competitively inhibiting the ability of SCAP to bind to COPII (Ouyang et al. 2020). SREBPs are retained in the endoplasmic reticulum rather than being transferred to the Golgi, reducing levels of cholesterol synthesis (Ouyang et al. 2020; Itkonen et al., 2023).
Cholesterol has a variety of roles in organisms, including as a cellular membrane component that helps maintain structure and fluidity, and a precursor for steroid hormones (Sakakura et al. 2001; Horton et al. 2003; Howe et al. 2017). The cholesterol synthesis pathway involves a number of precursor molecules and enzymes (Sakakura et al. 2001; Itkonen et al. 2023), with Sterol regulatory element-binding proteins (SREBPs) regulating transcription rates of genes coding for cholesterol synthesis enzymes (Engelking et al. 2005; Karpale et al. 2021), and high cholesterol levels acting as a negative feedback on additional cholesterol synthesis (Itkonen et al. 2023; MacFarlaine et al. 2014). Individuals with high levels of plasma low-density lipoprotein (LDL) cholesterol have departed from lipid homeostasis in maintaining cholesterol levels needed for typical function, and in displaying hypercholesterolemia are at greater risk of cardiovascular events (Lalanne et al. 2005; Lambert et al. 2006).

Events in order:
1. Molecular initiating event: Activation, Pregnane-X receptor, NR1I2 [molecular level]
2. Key event: Decreased, insulin-induced gene 1 (INSIG1) protein activity [cellular level]
3. Key event: Increased, Sterol Regulatory Element Binding Protein 2 (SREBP2) protein expression [cellular level]
4. Key event: Increased, cholesterol synthesis enzymes [cellular level]
5. Adverse outcome: Increased, plasma low-density lipoprotein (LDL) cholesterol [tissue level]

Causal links:
- Activation, Pregnane-X receptor, NR1I2 -> Decreased, insulin-induced gene 1 (INSIG1) protein activity (adjacent, evidence moderate)
- Decreased, insulin-induced gene 1 (INSIG1) protein activity -> Increased, Sterol Regulatory Element Binding Protein 2 (SREBP2) protein expression (adjacent, evidence high)
- Increased, Sterol Regulatory Element Binding Protein 2 (SREBP2) protein expression -> Increased, cholesterol synthesis enzymes (adjacent, evidence high)
- Increased, cholesterol synthesis enzymes -> Increased, plasma low-density lipoprotein (LDL) cholesterol (adjacent, evidence high)

Taxa (evidence): mammals (high)
Life stages: All life stages (moderate)
Sex: Unspecific (high)

Background:
This Adverse Outcome Pathway (AOP) was developed as part of an Environmental Protection Agency effort to represent putative AOPs from peer-reviewed literature which were heretofore unrepresented in the AOP-Wiki. The originating work for this AOP was: Itkonen, A., Hakkola, J., and Rysa, J. 2023. Adverse outcome pathway for pregnane X receptor‑induced Hypercholesterolemia. Archives of Toxicology 97: 2861–2877. This publication, and the work cited within, were used create and support this AOP and its respective KE and KER pages.
The focus of the originating work was to use an AOP framework to investigate the mechanisms linking Pregnane X receptor (PXR) activation to increased plasma low-density lipoprotein (LDL) cholesterol. Itkonen et al. (2023) provided network analysis from a literature search to assess the empirical evidence, biological plausibility and domain of applicability for each developed key event and key event relationship. Available evidence provided support of mechanisms for increased plasma low-density lipoprotein (LDL) cholesterol through multiple pathways, including: 1. Increased, cholesterol synthesis enzymes; 2. Increased, protein expression of proprotein convertase subtilisin/kexin type 9 (PCSK9). In this AOP, we focus on the pathway through Increased, cholesterol synthesis enzymes. Empirical studies were primarily from laboratory rodents and humans.

Development strategy:
The originating authors conducted a literature search to develop a database of publications categorized by discipline or field of study: toxicology, epidemiology, exposure, and gene-environment interaction. The literature search relied on standard search engines such as Web of Science and Google Scholar, and the search strategy focused on mechanisms linking PXR activation to increased level of plasma LDL cholesterol in organisms. The originating authors reviewed references from individual citations to identify additional studies not captured through the literature search itself. They then included all relevant publications through 2023.
The scope of the aforementioned EPA project was limited to re-representing the AOP(s) as presented in the originating publication. The literature used to support this AOP and its constituent pages began with the originating publication and followed to the primary, secondary, and tertiary works cited therein. KE and KER page creation and re-use was determined using Handbook principles where page re-use was preferred.

Overall assessment:
1. Support for Biological Plausibility of Key Event Relationships: Is there a mechanistic relationship between KEup and KEdown consistent with established biological knowledge?
Key Event Relationship (KER) | Level of Support Strong = Extensive understanding of the KER based on extensive previous documentation and broad acceptance. Moderate = Support of the relationship based on empirical studies, with some uncertainty of the direction of the response (decreased or increased) and the mechanism.
Relationship 3365: Activation Pregnane-X receptor, NR1I2 leads to Decreased, INSIG1 protein activity | Moderate support. The relationship between activation of pregnane-X receptor and INSIG1 protein activity is broadly accepted in humans and laboratory mammals, but there are some empirical studies where activation of Pregnane-X receptor leads to increased INSIG protein activity, the opposite direction from the mechanism of the AOP. Destabilization of the INSIG1 protein has been the suggested mechanism (Karpale et al. 2021; Itkonen et al. 2023).
Relationship 3366: Decreased, INSIG1 protein activity leads to Increased, SREBP2 protein expression | Strong support. The relationship between decreased INSIG protein activity and increased SREBP2 protein expression is broadly accepted and supported among humans and laboratory mammal data.
Relationship 3367: Increased, SREBP2 protein expression leads to Increased, cholesterol synthesis enzymes | Strong support. The relationship between increased SREBP2 protein expression and increased cholesterol synthesis enzymes is broadly accepted and supported among humans and laboratory mammal data.
Relationship 3368: Increased, cholesterol synthesis enzymes leads to Increased, plasma LDL cholesterol | Strong support. The relationship between increased cholesterol synthesis enzymes and increased plasma LDL cholesterol is broadly accepted and supported among humans and laboratory mammal data.
Overall | Moderate to strong support. Extensive understanding of the relationships between events from empirical studies from humans and laboratory mammals, with some inconsistency of the direction of the response in INSIG1 protein activity from Pregnane-X receptor activation.

Domain of applicability:
Life Stage: All life stages.
Sex: Applies to both males and females; not sex-specific.
Taxonomic: Primarily studied in humans and laboratory rodents.

Essentiality of the key events:
2. Essentiality of Key Events: Are downstream KEs and/or the AO prevented if an upstream KE is blocked?
Key Event (KE) | Level of Support Strong = Direct evidence from specifically designed experimental studies illustrating essentiality and direct relationship between key events. Moderate = Indirect evidence from experimental studies inferring essentiality of relationship between key events due to difficulty in directly measuring at least one of key events, or some question of the direction of the response (decreased or increased).
KE 239 Activation Pregnane-X receptor, NR1I2 | Moderate support. Activation of Pregnane-X receptor is linked to INSIG1 protein uptake, but there are some empirical studies where activation of Pregnane-X receptor leads to increased INSIG protein activity, the opposite direction from the mechanism of the AOP. Evidence is available from toxicant, diet, and gene-knockout studies measuring gene expression and protein levels. Best evidence for essentiality of activation of Pregnane-X receptor is in toxicant and diet studies leading to decreased INSIG1 activity, with normal INSIG1 activity in the absence of stressor. Additional studies examining the conditions required for INSIG1 protein stability, and the relationship between INSIG1 gene and protein levels in the presence/absence of stressors, would be beneficial.
KE 2268 Decreased, INSIG1 protein activity | Strong support. Decreased INSIG 1 protein activity is linked to increased SREBP2 protein expression. Evidence is available from gene-knockout, gene transfection, and diet studies measuring gene expression and protein levels. Best evidence for essentiality of INSIG1 protein is in gene and diet studies showing INSIG1 protein levels and SREBP2 protein levels in the endoplasmic reticulum and nucleus, as inactive SREBP2 is known to be bound to the endoplasmic reticulum, and needs to be transferred to the Golgi by escort proteins for activation to regulate downstream loci. High levels of INSIG1 protein have been established to bind to SREBP cleavage-activating protein (SCAP) and promote retention of inactive SREBP2 in the endoplasmic reticulum; low levels of INSIG1 protein allow SCAP to bind to SREBP2 and increase transfer rates to the Golgi.
KE 2269 Increased, SREBP2 protein expression | Strong support. Increased SREBP2 protein activity is linked to increased cholesterol synthesis enzymes. Evidence is available from gene-knockout, gene transfection, and diet studies measuring gene expression and protein levels. Best evidence for essentiality of SREBP2 protein is in studies showing that SREBP2 protein binds to the promoter site of cholesterol synthesis enzymes to activate transcription, in gene knock-out studies where decreased SREBP2 protein expression led to decreased cholesterol synthesis enzymes, and in gene overexpression studies where increased SREBP2 protein expression led to increased cholesterol synthesis enzymes.
KE 2270 Increased, cholesterol synthesis enzymes | Strong support. Increased cholesterol synthesis enzymes is linked to increased plasma LDL cholesterol. Evidence is available from gene-knockout, gene transfection, and diet studies measuring protein levels. Best evidence for essentiality of cholesterol synthesis enzymes are studies showing that increases in cholesterol synthesis enzymes lead to increased plasma LDL cholesterol. However, increased plasma LDL cholesterol can be caused by additional mechanisms, including increased intake of cholesterol in diet, increased uptake of cholesterol, and decreased efflux and excretion.
KE 2271 Increased, plasma LDL cholesterol | This is the final event of the AOP.
Overall | Moderate to strong support. Direct evidence from empirical studies from laboratory mammals and human cell lines for most key events, with more inferential evidence for events occurring in cells and tissues.

Weight of evidence:
3. Empirical Support for Key Event Relationship: Does empirical evidence support that a change in KEup leads to an appropriate change in KEdown?
Key Event Relationship (KER) | Level of Support Strong = Experimental evidence from exposure to toxicant shows consistent change in both events across taxa and study conditions. Moderate = Support of the relationship based on empirical studies, with some uncertainty of the direction of the response (decreased or increased).
Relationship 3365: Activation Pregnane-X receptor, NR1I2 leads to Decreased, INSIG1 protein activity | Moderate support. Activation of Pregnane-X receptor leads to decreased INSIG1 protein activity from toxicant, diet, and gene-knockout studies. Some studies show activation of Pregnane-X receptor leads to an increase in INSIG1 protein activity, the opposite direction from the mechanism of the AOP. Activation of Pregnane-X receptor occurred earlier in the time-course of exposure than decreased INSIG1 protein activity, and the concentrations that activated Pregnane-X receptor were equal to or lower than the concentrations that decreased INSIG1 protein activity. Therefore, the data support a causal relationship.
Relationship 3366: Decreased, INSIG1 protein activity leads to Increased, SREBP2 protein expression | Strong support. Decreased INSIG1 protein activity leads to increased SREBP2 protein expression from gene-knockout, gene transfection, and diet studies. Decreased INSIG1 protein activity occurred earlier in the time-course of exposure than increased SREBP2 protein expression, and the concentrations that decreased INSIG1 protein activity were equal to or lower than the concentrations that increased SREBP2 protein expression. Therefore, the data support a causal relationship.
Relationship 3367: Increased, SREBP2 protein expression leads to Increased, cholesterol synthesis enzymes | Strong support. Increased SREBP2 protein expression leads to increased cholesterol synthesis enzymes from gene-knockout, gene transfection, and diet studies. Increased SREBP2 protein expression occurred earlier in the time-course of exposure than increased cholesterol synthesis enzymes, and the concentrations that increased SREBP2 protein expression were equal to or lower than the concentrations that increased cholesterol synthesis enzymes. Therefore, the data support a causal relationship.
Relationship 3368: Increased, cholesterol synthesis enzymes leads to Increased, plasma LDL cholesterol | Strong support. Increased cholesterol synthesis enzymes leads to increased plasma LDL cholesterol from gene-knockout, gene transfection, and diet studies. Increased cholesterol synthesis enzymes occurred earlier in the time-course of exposure than increased plasma LDL cholesterol, and the concentrations that increased cholesterol synthesis enzymes were equal to or lower than the concentrations that increased plasma LDL cholesterol. Therefore, the data support a causal relationship.
Overall | Moderate to strong support. Evidence from empirical studies shows consistent change in both events including frequent testing in lab mammals, with upstream events occurring earlier in the time-course of exposure and at equal or lower concentrations than downstream events, supporting causal relationships. The relationship between Pregnane-X receptor and INSIG 1 protein activity is a possible exception, as there are some studies that show activation of Pregnane-X receptor leads to an increase in INSIG1 protein activity, the opposite direction from the mechanism of the AOP.
Uncertainties and Inconsistencies
There is evidence from some studies that cholesterol synthesis enzyme squalene epoxidase (SQLE) protein expression can be increased by directly activation by binding by Pregnane X receptor (PXR) protein (Gwag et al. 2019; Jiang et al. 2021).

Known modulating factors:
Modulating Factor (MF) | Influence or Outcome | KER(s) involved
| |

References:
Engelking, L.J., Liang, G., Hammer, R.E., Takaishi, K., Kuriyama, H., Evers, B.M., Li, W.-P., Horton, J.D., Goldstein, J.L., and Brown, M.S. 2005. Schoenheimer effect explained — feedback regulation of cholesterol synthesis in mice mediated by Insig proteins. The Journal of Clinical Investigation 115(9): 2489–2498.
Gwag, T., Meng, Z., Sui, Y., Helsley, R.N., Park, S.-H., Wang, S., Greenberg, R.N., and Zhou, C. 2019. Non-nucleoside reverse transcriptase inhibitor efavirenz activates PXR to induce hypercholesterolemia and hepatic steatosis. Journal of Hepatology 70: 930–940.
Horton, J.D., Shah, N.A., Warrington, J.A., Anderson, N.N., Park, S.W., Brown, M.S., and Goldstein, J.L. 2003. Combined analysis of oligonucleotide microarray data from transgenic and knockout mice identifies direct SREBP target genes. Proceedings of the National Academy of Sciences 100(21): 12027–12032.
Howe, V., Sharpe, L.J., Prabhu, A.V., and Brown, A.J. 2017. New insights into cellular cholesterol acquisition: promoter analysis of human HMGCR and SQLE, two key control enzymes in cholesterol synthesis. Biochim Biophys Acta 1862: 647–657.
Itkonen, A., Hakkola, J., and Rysa, J. 2023. Adverse outcome pathway for pregnane X receptor‑induced Hypercholesterolemia. Archives of Toxicology 97: 2861–2877.
Jiang, Y., Yao, X., Fan, S., Gao, Y., Zhang, H., Huang, M., and Bi, H. 2021. Lipidomic profiling reveals triacylglycerol accumulation in the liver during pregnane X receptor activation-induced hepatomegaly. Journal of Pharmaceutical and Biomedical Analysis 195: 113851.
Karpale, M. Karajamaki, A.J., Kummu, O., Gylling, H., Hyotylainen, T., Oresic, M., Tolonen, A., Hautajarvi, H., Savolainen, M.J., Ala-Korpela, M., Hukkanen, J., and Hakkola, J. 2021. Activation of pregnane X receptor induces atherogenic lipids and PCSK9 by a SREBP2-mediated mechanism. British Journal of Pharmacology 178: 2461–2481.
Lalanne, F., Lambert, G., Amar, M.J.A., Chetiveaux, M., Zair, Y., Jarnoux, A.-L., Ouguerram, K., Friburg, J., Seidah, N.G., Brewer, Jr., H.B., Krempf, M., and Costet, P. 2005. Wild-type PCSK9 inhibits LDL clearance but does not affect apoB-containing lipoprotein production in mouse and cultured cells. Journal of Lipid Research 46: 1312–1319.
Lambert, G., Jarnoux, A.-J., Pineau, T., Pape, O., Chetiveaux, M., Laboisse, C., Krempf, M., and Costet, P. 2006. Fasting induces hyperlipidemia in mice overexpressing Proprotein Convertase Subtilisin Kexin Type 9: Lack of modulation of very-low-density lipoprotein hepatic output by the low-density lipoprotein receptor. Endocrinology 147(10): 4985–4995.
Lv, Y., Luo, Y.-Y., Ren, H.-W., Li, C.-J., Xiang, Z.-X., and Luan, Z.L. 2022. The role of pregnane X receptor (PXR) in substance metabolism. Frontiers in Endocrinology 13: 959902.
MacFarlaine, M.R., Liang, G., and Engelking, L.J. 2014. Insig proteins mediate feedback inhibition of cholesterol synthesis in the intestine. The Journal of Biological Chemistry 289(4): 2148-2156.
Ouyang, S., Mo, Z., Sun, S., Yin, K., and Lv, Y. 2020. Emerging role of Insig-1 in lipid metabolism and lipid disorders. Clinica Chimica Acta 508: 206–212.
Sakakura, Y., Shimano, H., Sone, H., Takahashi, A., Inoue, N., Toyshima, H., Suzuki, S. and Yamada, N. 2001. Sterol regulatory element-binding proteins induce an entire pathway of cholesterol synthesis. Biochemical and Biophysical Research Communications 286: 176–183.
Yabe, D., Brown, M.S., and Goldstein, J.L. 2002. Insig-2, a second endoplasmic reticulum protein that binds SCAP and blocks export of sterol regulatory element-binding proteins. Proceedings of the National Academy of Sciences 99(20): 12753–12758.
Yang, T., Espenshade, P.J., Wright, M.E., Yabe, D., Gong, Y., Aebersold, R., Goldstein, J.L., and Brown, M.S. 2002. Crucial step in cholesterol homeostasis: sterols promote binding of SCAP to INSIG-1, a membrane protein that facilitates retention of SREBPs in ER. Cell 110: 489–500.